Pathway: nicotine degradation
Organism: Pseudomonas sp

Class: Alkaloid degradation

Member: 3-succinoylsemialdehyde-pyridine dehydrogenase, gene ald, UniProt H8ZPX2, EC 1.2.1.83
  4-oxo-4-(pyridin-3-yl)butanal + NADP(+) + H2O = 4-oxo-4-(pyridin-3-yl)butanoate + NADPH + 2 H(+) [RHEA:34215] PMID:22267672
  Evidence for the pathway: experimental (PMID:22267672)
Member: Pseudooxynicotine dehydrogenase, gene pao, UniProt H8ZPX1, EC 1.4.2.3
  pseudooxynicotine + 2 Fe(III)-[cytochrome c] + H2O => 4-oxo-4-(pyridin-3-yl)butanal + methylamine + 2 Fe(II)-[cytochrome c] + 2 H(+) [RHEA:75351] PMID:22267672
  Cofactors: FAD
  Regulation: Strongly inhibited by Ag(+), Co(2+), Cu(2+) and Hg(2+).
  Location: Periplasm
  Evidence for the pathway: experimental (PMID:22267672)
